Organism: Mus musculus
Source: TRRUST v2
Content: regulatory links found by sentence-based text mining and checked by hand

Activated targets (5):
- Scnn1a (sodium channel, nonvoltage-gated 1 alpha): PMID 16172422
- Ccr2 (C-C motif chemokine receptor 2): PMID 19907077
- Tnf (tumor necrosis factor): PMID 19907077
- rsl (regulator of sex limited protein-Slp): PMID 9727045
- Nkx3-1 (NK3 homeobox 1): PMID 16697957, 23786676

Repressed targets (4):
- Cga (glycoprotein hormones, alpha subunit): PMID 11518798
- Nr0b1 (nuclear receptor subfamily 0, group B, member 1): PMID 12081648
- Runx2 (runt related transcription factor 2): PMID 19389811
- Sox2 (SRY (sex determining region Y)-box 2): PMID 23326489

Targets, direction not stated (4):
- Klkb1 (kallikrein B, plasma 1): PMID 22695118
- Fkbp5 (FK506 binding protein 5): PMID 16210365
- Psat1 (phosphoserine aminotransferase 1): PMID 15923603
- Foxa1 (forkhead box A1): PMID 12750453

Transcription factor: Ar (androgen receptor)
